Organism: Antirrhinum majus
Category: Metabolic

Compounds and other labels in the diagram
an unknown oxidized electron acceptor; an unknown reduced electron acceptor; Butein; Chalconaringenin; Chalcone; Hydrogen Ion; Oxygen; Uridine 5'-diphosphate; Uridine diphosphate glucose; Water

Pathway: Aurone biosynthesis (PW124470)